Organism: Homo sapiens

Receptors in cell-cell communication lists:
- OPRD1 (Delta-type opioid receptor): listed by Baccin 2019 (via LIANA), CellTalkDB, Cellinker (via LIANA), EMBRACE (via LIANA), LIANA consensus, LRdb, OmniPath ligrecextra, Ramilowski 2015, connectomeDB2020, iTALK; plasma membrane ligand; literature supported; PMID 1671672
- TSHR (Thyrotropin receptor): listed by Baccin 2019 (via LIANA), CellTalkDB, Cellinker (via LIANA), EMBRACE (via LIANA), LIANA consensus, LRdb, OmniPath ligrecextra, Ramilowski 2015, connectomeDB2020, iTALK; plasma membrane ligand; literature supported; PMID 8552586, 17891229
- ADCY1 (Adenylate cyclase type 1): listed by Baccin 2019 (via LIANA), CellTalkDB, EMBRACE (via LIANA), LIANA consensus, LRdb, OmniPath ligrecextra, Ramilowski 2015, connectomeDB2020, iTALK; plasma membrane ligand; literature supported; inhibition; PMID 2121366, 8327893, 19703466
- ADRA2A (Alpha-2A adrenergic receptor): listed by Baccin 2019 (via LIANA), CellTalkDB, EMBRACE (via LIANA), LIANA consensus, LRdb, OmniPath ligrecextra, Ramilowski 2015, connectomeDB2020, iTALK; plasma membrane ligand; literature supported; PMID 7887906
- ADRA2B (Alpha-2B adrenergic receptor): listed by Baccin 2019 (via LIANA), CellTalkDB, EMBRACE (via LIANA), LIANA consensus, LRdb, OmniPath ligrecextra, Ramilowski 2015, connectomeDB2020, iTALK; plasma membrane ligand; literature supported; PMID 26198319, 32196115, 2169434
- AGTR2 (Type-2 angiotensin II receptor): listed by Baccin 2019 (via LIANA), CellTalkDB, Cellinker (via LIANA), LIANA consensus, LRdb, OmniPath ligrecextra, Ramilowski 2015, connectomeDB2020, iTALK; plasma membrane ligand; literature supported; PMID 26198319, 32196115, 8663053, 11055978
- CAV1 (Caveolin-1): listed by CellTalkDB, Cellinker (via LIANA), EMBRACE (via LIANA), LIANA consensus, LRdb, OmniPath ligrecextra, Ramilowski 2015, connectomeDB2020, iTALK; plasma membrane ligand; literature supported; PMID 8621645
- DRD2 (Dopamine receptor D2): listed by Baccin 2019 (via LIANA), CellTalkDB, Cellinker (via LIANA), EMBRACE (via LIANA), LIANA consensus, LRdb, OmniPath ligrecextra, Ramilowski 2015, iTALK; literature supported; PMID 10978845
- F2R (Proteinase-activated receptor 1): listed by CellTalkDB, Cellinker (via LIANA), EMBRACE (via LIANA), LIANA consensus, LRdb, OmniPath ligrecextra, Ramilowski 2015, connectomeDB2020, iTALK; plasma membrane ligand; literature supported; PMID 10644723, 8982657, 16189514
- FPR1 (N-formyl peptide receptor 1): listed by CellTalkDB, Cellinker (via LIANA), EMBRACE (via LIANA), LIANA consensus, LRdb, OmniPath ligrecextra, Ramilowski 2015, connectomeDB2020, iTALK; plasma membrane ligand; literature supported; PMID 8663057, 16189514
- LHCGR (Lutropin-choriogonadotropic hormone receptor): listed by CellTalkDB, Cellinker (via LIANA), EMBRACE (via LIANA), LIANA consensus, LRdb, OmniPath ligrecextra, Ramilowski 2015, connectomeDB2020, iTALK; plasma membrane ligand; literature supported; PMID 10493819
- MTNR1A (Melatonin receptor type 1A): listed by Baccin 2019 (via LIANA), CellTalkDB, Cellinker (via LIANA), LIANA consensus, LRdb, OmniPath ligrecextra, Ramilowski 2015, connectomeDB2020, iTALK; plasma membrane ligand; literature supported; PMID 10598579, 17215244, 17145710
- MTNR1B (Melatonin receptor type 1B): listed by Baccin 2019 (via LIANA), CellTalkDB, Cellinker (via LIANA), LIANA consensus, LRdb, OmniPath ligrecextra, Ramilowski 2015, connectomeDB2020, iTALK; plasma membrane ligand; literature supported; PMID 17215244, 17145710
- OPRM1 (Mu-type opioid receptor): listed by CellTalkDB, Cellinker (via LIANA), EMBRACE (via LIANA), LIANA consensus, LRdb, OmniPath ligrecextra, Ramilowski 2015, connectomeDB2020, iTALK; plasma membrane ligand; literature supported; PMID 12068084
- P2RY12 (P2Y purinoceptor 12): listed by CellTalkDB, Cellinker (via LIANA), EMBRACE (via LIANA), LIANA consensus, LRdb, OmniPath ligrecextra, Ramilowski 2015, connectomeDB2020, iTALK; plasma membrane ligand; literature supported; PMID 8554519, 37155313
- ADORA1 (Adenosine receptor A1): listed by CellTalkDB, EMBRACE (via LIANA), LIANA consensus, LRdb, OmniPath ligrecextra, Ramilowski 2015, connectomeDB2020, iTALK; plasma membrane ligand; literature supported; PMID 11369591, 16713569, 34497422, 29925945
- C5AR1 (C5a anaphylatoxin chemotactic receptor 1): listed by CellTalkDB, EMBRACE (via LIANA), LIANA consensus, LRdb, OmniPath ligrecextra, Ramilowski 2015, connectomeDB2020, iTALK; plasma membrane ligand; literature supported; PMID 7962171, 16189514, 25241761
- CCR5 (C-C chemokine receptor type 5): listed by CellTalkDB, Cellinker (via LIANA), LIANA consensus, LRdb, OmniPath ligrecextra, Ramilowski 2015, connectomeDB2020, iTALK; plasma membrane ligand; literature supported; PMID 15251452
- CHRM1 (Muscarinic acetylcholine receptor M1): listed by Baccin 2019 (via LIANA), CellTalkDB, EMBRACE (via LIANA), LIANA consensus, LRdb, OmniPath ligrecextra, Ramilowski 2015, iTALK; literature supported; PMID 8190105, 16189514
- CNR1 (Cannabinoid receptor 1): listed by CellTalkDB, EMBRACE (via LIANA), LIANA consensus, LRdb, OmniPath ligrecextra, Ramilowski 2015, connectomeDB2020, iTALK; plasma membrane ligand; literature supported; PMID 26198319, 32196115, 11168387, 35637350
- CXCR1 (C-X-C chemokine receptor type 1): listed by CellTalkDB, Cellinker (via LIANA), LIANA consensus, LRdb, OmniPath ligrecextra, Ramilowski 2015, connectomeDB2020, iTALK; plasma membrane ligand; literature supported; PMID 8662698, 8903513, 16189514
- CXCR2 (C-X-C chemokine receptor type 2): listed by CellTalkDB, Cellinker (via LIANA), LIANA consensus, LRdb, OmniPath ligrecextra, Ramilowski 2015, connectomeDB2020, iTALK; plasma membrane ligand; literature supported; PMID 8662698
- EDNRA (Endothelin-1 receptor): listed by CellTalkDB, EMBRACE (via LIANA), LIANA consensus, LRdb, OmniPath ligrecextra, Ramilowski 2015, connectomeDB2020, iTALK; plasma membrane ligand; literature supported; PMID 26198319, 32196115, 7882989, 16189514
- EGFR (Epidermal growth factor receptor): listed by CellTalkDB, EMBRACE (via LIANA), LIANA consensus, LRdb, OmniPath ligrecextra, Ramilowski 2015, connectomeDB2020, iTALK; plasma membrane ligand; literature supported; PMID 26198319, 32196115, 11286993
- IGF1R (Insulin-like growth factor 1 receptor): listed by CellTalkDB, EMBRACE (via LIANA), LIANA consensus, LRdb, OmniPath ligrecextra, Ramilowski 2015, connectomeDB2020, iTALK; plasma membrane ligand; literature supported; PMID 11120746
- LPAR3 (Lysophosphatidic acid receptor 3): listed by CellTalkDB, Cellinker (via LIANA), LIANA consensus, LRdb, OmniPath ligrecextra, Ramilowski 2015, connectomeDB2020, iTALK; plasma membrane ligand; literature supported; PMID 10727522
- PTPRU (Receptor-type tyrosine-protein phosphatase U): listed by CellTalkDB, Cellinker (via LIANA), EMBRACE (via LIANA), LIANA consensus, LRdb, OmniPath ligrecextra, Ramilowski 2015, iTALK; literature supported; PMID 16298104
- TBXA2R (Thromboxane A2 receptor): listed by CellTalkDB, EMBRACE (via LIANA), LIANA consensus, LRdb, OmniPath ligrecextra, Ramilowski 2015, connectomeDB2020, iTALK; plasma membrane ligand; literature supported; PMID 16212421
- ADCY7 (Adenylate cyclase type 7): listed by CellTalkDB, EMBRACE (via LIANA), LIANA consensus, LRdb, OmniPath ligrecextra, Ramilowski 2015, iTALK; putative; inhibition; PMID 32196115
- ADCY8 (Adenylate cyclase type 8): listed by CellTalkDB, EMBRACE (via LIANA), LIANA consensus, LRdb, OmniPath ligrecextra, Ramilowski 2015, iTALK; putative; inhibition; PMID 32196115
- ADCY9 (Adenylate cyclase type 9): listed by CellTalkDB, EMBRACE (via LIANA), LIANA consensus, LRdb, OmniPath ligrecextra, Ramilowski 2015, iTALK; putative; inhibition; PMID 32196115
- CXCR3 (C-X-C chemokine receptor type 3): listed by CellTalkDB, EMBRACE (via LIANA), LIANA consensus, LRdb, OmniPath ligrecextra, Ramilowski 2015, iTALK; putative; PMID 32196115
- EDNRB (Endothelin receptor type B): listed by CellTalkDB, EMBRACE (via LIANA), LIANA consensus, LRdb, OmniPath ligrecextra, Ramilowski 2015, iTALK; putative; PMID 32196115
- S1PR1 (Sphingosine 1-phosphate receptor 1): listed by CellTalkDB, EMBRACE (via LIANA), LIANA consensus, LRdb, OmniPath ligrecextra, Ramilowski 2015, iTALK; putative; PMID 32196115
- S1PR3 (Sphingosine 1-phosphate receptor 3): listed by CellTalkDB, EMBRACE (via LIANA), LIANA consensus, LRdb, OmniPath ligrecextra, Ramilowski 2015, iTALK; putative; PMID 32196115
- S1PR4 (Sphingosine 1-phosphate receptor 4): listed by CellTalkDB, EMBRACE (via LIANA), LIANA consensus, LRdb, OmniPath ligrecextra, Ramilowski 2015, iTALK; putative; PMID 32196115
- S1PR5 (Sphingosine 1-phosphate receptor 5): listed by CellTalkDB, EMBRACE (via LIANA), LIANA consensus, LRdb, OmniPath ligrecextra, Ramilowski 2015, iTALK; putative; PMID 32196115
- UNC5B (Netrin receptor UNC5B): listed by CellTalkDB, EMBRACE (via LIANA), LIANA consensus, LRdb, OmniPath ligrecextra, Ramilowski 2015, iTALK; putative; PMID 32196115
- HTR1A (5-hydroxytryptamine receptor 1A): listed by Cellinker (via LIANA)

Ligand: GNAI2
Protein name: Guanine nucleotide-binding protein G(i) subunit alpha-2